# Arginine: Glycine Amidinotransferase Deficiency (AGAT Deficiency) (SMP0000362, PW000084)

Organism: Homo sapiens
Category: Metabolite Pathway / Disease

## Steps
1. Carbon dioxide + 2 Adenosine triphosphate + Ammonia + Water => Carbamoyl phosphate + Phosphoric acid + 2 Adenosine diphosphate; enzyme: Carbamoyl-phosphate synthase [ammonia], mitochondrial (CPS1); EC 6.3.4.16; in Mitochondrion
2. Carbamoyl phosphate + Ornithine => Citrulline + Phosphate; enzyme: Ornithine carbamoyltransferase, mitochondrial (OTC); EC 2.1.3.3; in Mitochondrial Matrix
3. Transport: 0 Citrulline [Mitochondrial Matrix] + Ornithine [Cytoplasm] => 0 Citrulline [Cytoplasm] + Ornithine [Mitochondrial Matrix]; transporter: Mitochondrial ornithine transporter 1 (SLC25A15)
4. L-Aspartic acid + Citrulline + Adenosine triphosphate => Adenosine monophosphate + Argininosuccinic acid + Pyrophosphate; enzyme: Argininosuccinate synthase (ASS1); EC 6.3.4.5; in Cytoplasm
5. 2 Argininosuccinic acid => Fumaric acid + L-Arginine; enzyme: Argininosuccinate lyase (ASL); EC 4.3.2.1; in Cytoplasm
6. L-Arginine + Water => Ornithine + Urea; enzyme: Arginase-1 (ARG1); EC 3.5.3.1; in Cytoplasm
7. 4 Oxygen + 2 L-Arginine + 3 NADPH => 2 Nitric oxide + 3 NADP + 2 N(omega)-Hydroxyarginine + 4 Water; enzyme: Nitric-oxide synthase, brain (NOS1); EC 1.14.13.39; in Cell Membrane
8. Glycine + L-Arginine <=> Guanidoacetic acid + Ornithine; enzyme: Glycine amidinotransferase, mitochondrial (GATM); EC 2.1.4.1; in Mitochondrial Matrix
9. Guanidoacetic acid + S-Adenosylmethionine => Creatine + S-Adenosylhomocysteine; enzyme: Guanidinoacetate N-methyltransferase (GAMT); EC 2.1.1.2; in Cytoplasm
10. Creatine + Adenosine triphosphate => Phosphocreatine + Adenosine diphosphate; enzyme: Creatine kinase B-type (CKB); EC 2.7.3.2; in Cytoplasm
11. L-Arginine + tRNA(Arg) + Adenosine triphosphate => Adenosine monophosphate + Pyrophosphate + L-Arginyl-tRNA(Arg); enzyme: Probable arginine--tRNA ligase, mitochondrial (RARS2); EC 6.1.1.19; in Mitochondrial Matrix
12. Oxoglutaric acid + Ornithine <=> L-Glutamic γ-semialdehyde + L-Glutamic acid; enzyme: Ornithine aminotransferase, mitochondrial (OAT); EC 2.6.1.13; in Mitochondrial Matrix
13. Water + L-Glutamic acid + NAD => Ammonia + Oxoglutaric acid + NADH; enzyme: Glutamate dehydrogenase 1, mitochondrial (GLUD1); EC 1.4.1.3; in Mitochondrial Matrix
14. L-Glutamic γ-semialdehyde + Water + NAD => L-Glutamic acid + NADH + Hydrogen Ion; enzyme: Delta-1-pyrroline-5-carboxylate dehydrogenase, mitochondrial (ALDH4A1); EC 1.2.1.88; in Mitochondrial Matrix
15. L-Glutamic γ-semialdehyde <=> 1-Pyrroline-5-carboxylic acid; spontaneous; in Mitochondrial Matrix
16. 2 Water + 1-Pyrroline-5-carboxylic acid + NAD <=> L-Glutamic acid + NADH; enzyme: Delta-1-pyrroline-5-carboxylate dehydrogenase, mitochondrial (ALDH4A1); EC 1.2.1.88; in Mitochondrial Matrix
17. 1-Pyrroline-5-carboxylic acid <=> L-Proline; enzyme: Proline dehydrogenase 1, mitochondrial (PRODH); EC 1.5.5.2; in Mitochondrial Matrix
18. L-Proline => D-Proline; in Cytosol
19. D-Proline + Water + Oxygen => 1-Pyrroline-2-carboxylic acid + Hydrogen peroxide + Ammonia; enzyme: D-amino-acid oxidase (DAO); EC 1.4.3.3; in Lysosome
20. Adenosine triphosphate + tRNA(Pro) + L-Proline => Adenosine monophosphate + L-Prolyl-tRNA(Pro) + Pyrophosphate; enzyme: Bifunctional glutamate/proline--tRNA ligase (EPRS1); EC 6.1.1.17; in Cytoplasm
21. L-Proline + NAD => 1-Pyrroline-5-carboxylic acid + NADH; enzyme: Pyrroline-5-carboxylate reductase 2 (PYCR2); EC 1.5.1.2; in Cytoplasm
22. Oxygen + Oxoglutaric acid + L-Proline => 4-Hydroxyproline + Carbon dioxide + Succinic acid; enzyme: Prolyl 4-hydroxylase (P4HA3); EC 1.14.11.2; in Cytoplasm
23. Water + 4-Hydroxyproline + Oxygen => 1-Pyrroline-4-hydroxy-2-carboxylate + Hydrogen peroxide + Ammonia; enzyme: D-amino-acid oxidase (DAO); EC 1.4.3.3; in Lysosome
24. 4-Hydroxyproline <=> Pyrroline hydroxycarboxylic acid; enzyme: Proline dehydrogenase 1, mitochondrial (PRODH); EC 1.5.5.2; in Mitochondrial Matrix
25. NAD + Water + Pyrroline hydroxycarboxylic acid => 4-Hydroxy-L-glutamic acid + NADPH; enzyme: Delta-1-pyrroline-5-carboxylate dehydrogenase, mitochondrial (ALDH4A1); EC 1.2.1.88; in Mitochondrion
26. Oxalacetic acid + 4-Hydroxy-L-glutamic acid => L-Aspartic acid + 4-Hydroxy-2-oxoglutaric acid; enzyme: Aspartate aminotransferase, cytoplasmic (GOT1); in Cytosol
27. 4-Hydroxy-L-glutamic acid <=> L-4-Hydroxyglutamate semialdehyde; enzyme: Proline dehydrogenase 1, mitochondrial (PRODH); EC 1.5.5.2; in Mitochondrion
28. NAD + 4-Hydroxy-L-glutamic acid + Water => NADPH + L-4-Hydroxyglutamate semialdehyde; enzyme: Delta-1-pyrroline-5-carboxylate dehydrogenase, mitochondrial (ALDH4A1); EC 1.2.1.88; in Mitochondrion
29. Pyrroline hydroxycarboxylic acid <=> L-4-Hydroxyglutamate semialdehyde; spontaneous; in Mitochondrion
30. 4-Hydroxyproline + NAD => NADH + Pyrroline hydroxycarboxylic acid; enzyme: Pyrroline-5-carboxylate reductase 2 (PYCR2); EC 1.5.1.2; in Cytoplasm

## Linked pathways
D-Arginine and D-Ornithine Metabolism (SMP0000036) via Ornithine, L-Arginine; Alanine Metabolism (SMP0000055) via L-Aspartic acid; Citric Acid Cycle (SMP0000057) via Fumaric acid

## Proteins
Delta-1-pyrroline-5-carboxylate dehydrogenase, mitochondrial (ALDH4A1, P30038); Ornithine aminotransferase, mitochondrial (OAT, P04181); Carbamoyl-phosphate synthase [ammonia], mitochondrial (CPS1, P31327); Probable arginine--tRNA ligase, mitochondrial (RARS2, Q5T160); Proline dehydrogenase 1, mitochondrial (PRODH, O43272); Bifunctional glutamate/proline--tRNA ligase (EPRS1, P07814); Prolyl 4-hydroxylase subunit alpha-3 (P4HA3, Q7Z4N8); Aspartate aminotransferase, cytoplasmic (GOT1, P17174); Pyrroline-5-carboxylate reductase 2 (PYCR2, Q96C36); Arginase-1 (ARG1, P05089); Argininosuccinate lyase (ASL, P04424); Glycine amidinotransferase, mitochondrial (GATM, P50440); Creatine kinase B-type (CKB, P12277); D-amino-acid oxidase (DAO, P14920); Argininosuccinate synthase (ASS1, P00966); Mitochondrial ornithine transporter 1 (SLC25A15, Q9Y619); Nitric oxide synthase, brain (NOS1, P29475); Ornithine carbamoyltransferase, mitochondrial (OTC, P00480); Guanidinoacetate N-methyltransferase (GAMT, Q14353); Glutamate dehydrogenase 1, mitochondrial (GLUD1, P00367)

## Metabolites
1-Pyrroline-2-carboxylic acid; 1-Pyrroline-4-hydroxy-2-carboxylate; 1-Pyrroline-5-carboxylic acid; 4-Hydroxy-2-oxoglutaric acid; 4-Hydroxy-L-glutamic acid; 4-Hydroxyproline; Adenosine diphosphate; Adenosine monophosphate; Adenosine triphosphate; Ammonia; Argininosuccinic acid; Carbamoyl phosphate; Carbon dioxide; Citrulline; Creatine; D-Proline; Fumaric acid; Glycine; Guanidoacetic acid; Hydrogen Ion; Hydrogen peroxide; L-4-Hydroxyglutamate semialdehyde; L-Arginine; L-Aspartic acid; L-Glutamic acid; L-Glutamic γ-semialdehyde; L-Proline; N(omega)-Hydroxyarginine; NAD; NADH; NADP; NADPH; Nitric oxide; Ornithine; Oxalacetic acid; Oxoglutaric acid; Oxygen; Phosphate; Phosphocreatine; Phosphoric acid; Pyrophosphate; Pyrroline hydroxycarboxylic acid; S-Adenosylhomocysteine; S-Adenosylmethionine; Succinic acid; Urea; Water

## Summary
Arginine: Glycine Amidinotransferase Deficiency (AGAT Deficiency, Creatine Deficiency Syndrome, Creatine Deficiency due to AGAT Deficiency, GATM Deficiency) is caused by mutation in the GATM gene, which codes for L-arginine:glycine amidinotransferase, which catalyzes the reaction between L-arginine and glycine, transferring an amidino group from L-arginine to glycine, producing L-ornithine and guanidinoacetate, a precursor of creatine. A defect in this enzyme causes a decrease in concentration of creatine and guanidinoacetate in plasma and urine. Symptoms include mental and motor retardation, seizures, and delayed or abnormal speech development.

## References
PMID 16769397, PMID 11555793, PMID 12701824, PMID 20625172, PMID 28148286, PMID 19030957, PMID 9806879, PMID 6194510, PMID 6321498, PMID 11941481, PMID 3391281, PMID 3463959, PMID 2644168, PMID 9711878, PMID 12955727, PMID 11474210, PMID 3426581, PMID 3377777, PMID 3399399, PMID 3456579, PMID 3816496, PMID 2507357, PMID 8621661